RS41A
organism not stated, Comparative Toxicogenomics Database, MeSH C572497

Interactions in context:
- RS41A inhibits the reaction [cyclohexyl methylphosphonofluoridate results in decreased activity of ACHE protein modified form] (PMID 22960624)
- RS41A inhibits the reaction [Sarin results in decreased activity of ACHE protein modified form] (PMID 22960624)
- RS41A inhibits the reaction [VX-agent results in decreased activity of ACHE protein modified form] (PMID 22960624)
